TYRP1 (tyrosinase-related protein 1)
Signalling relations curated in SPIKE. Organism: Homo sapiens.

Upstream: TP53 activates (+) TYRP1 by transcription regulation [Riley 2008, PMID 18431400]
Interacts with: GIPC1 (IP) [PMID 11441007]